MNXR101189: Lysophospholipase L2 (2-acylglycerophosphoethanolamine, n-C18:1)

Reaction: glycerophosphatidylethanolamine (MNXM1364224) + (9Z)-octadecenoate (MNXM1364393) + H(+) (MNXM1) = 2-Acyl-sn-glycero-3-phosphoethanolamine (n-C18:1) (MNXM3449) + H2O (WATER)
Mass and charge balanced.

The same reaction in each source database:
- BiGG LPLIPAL2E181 (Lysophospholipase L2 (2-acylglycerophosphoethanolamine, n-C18:1)): Sn-Glycero-3-phosphoethanolamine + H+ + Octadecenoate (n-C18:1) = 2-Acyl-sn-glycero-3-phosphoethanolamine (n-C18:1) + H2O H2O
- VMH LPLIPAL2E181: Water + 2-Acyl-sn-glycero-3-phosphoethanolamine (n-C18:1) => h + octadecenoate (n-C18:1) + sn-Glycero-3-phosphoethanolamine
